PTP4A2 (protein tyrosine phosphatase type IVA, member 2)
Signalling relations curated in SPIKE. Organism: Homo sapiens.

- Interacts with: TNFAIP8 (Y2H) [PMID 17145710, 17353931]; CNNM3 (Y2H) [PMID 17145710, 17353931]; USF2 (Y2H) [PMID 17145710, 17353931]; FNTA (Y2H) [PMID 17145710, 17353931]; PTP4A1 (Y2H) [PMID 17145710, 17353931]; CNNM4 (IP) [PMID 17353931]; FNTB (Y2H) [PMID 17145710, 17353931]